Pathway figure: Chemical structure of MC-16 and a schematic representation of its capacity to activate STING pathways and elicit an immunological response. Adapted and modified with permission from ref. 159. Copyright 2024 American Chemical Society
Paper: Recent progress in cGAS–STING agonist design and mechanisms of cancer immune modulation. Liao Wang, et al. RSC Chem Biol. 2026 May 21;7(7). PMC13193615, F8
